Regulon: L21_leader regulon
Species: Streptococcus sanguinis SK36
Database: RegPrecise 3
Biological process: Ribosome biogenesis
Regulator family: RF00559
Regulog: L21_leader - Streptococcaceae
Regulator type: RNA regulatory element
Size: 1 genes in 1 operons
Method: comparative genomics reconstruction; positions are relative to the first gene's start codon

Regulated operons:
- rplU. Element: TTCCTGTGCAACCGC... at -121 (score 41). Genes: rplU (SSA_1061): LSU ribosomal protein L21p.
